Irani2015 - Genome-scale metabolic model of P.pastoris N-glycosylation (BioModels BIOMD0000001096): Thiamine metabolism
Organism: Komagataella pastoris
6 reactions and 7 genes.

reaction | equation | compartment | EC | gene rule | PMID
ATP:4-methyl-5-(2-hydroxyethyl)-thiazole 2-phosphotransferase | ATP_C10H16N5O13P3 + 5-(2-Hydroxyethyl)-4-methylthiazole_C6H9NOS => ADP_C10H15N5O10P2 + 4-Methyl-5-(2-phosphoethyl)-thiazole_C6H10NO4PS | cytosol | - | (PAS_chr3_0648) or (PAS_chr3_0843) | -
2-Methyl-4-amino-5-hydroxymethylpyrimidine-diphosphate:4-methyl-5- | 2-Methyl-4-amino-5-hydroxymethylpyrimidine diphosphate_C6H11N3O7P2 + 4-Methyl-5-(2-phosphoethyl)-thiazole_C6H10NO4PS => Diphosphate_H4O7P2 + Thiamin monophosphate_C12H17N4O4PS | cytosol | - | (PAS_chr4_0065) or (PAS_chr3_0843) | -
thiamin monophosphate phosphohydrolase | H2O_H2O + Thiamin monophosphate_C12H17N4O4PS => Orthophosphate_H3O4P + Thiamine_C12H17N4OS | cytosol | - | - | -
ATP:thiamine diphosphotransferase | ATP_C10H16N5O13P3 + Thiamine_C12H17N4OS => AMP_C10H14N5O7P + Thiamin diphosphate_C12H19N4O7P2S | cytosol | - | PAS_chr3_0052 | -
ATP:4-amino-2-methyl-5-phosphomethylpyrimidine phosphotransferase | ATP_C10H16N5O13P3 + 4-Amino-2-methyl-5-phosphomethylpyrimidine_C6H10N3O4P => ADP_C10H15N5O10P2 + 2-Methyl-4-amino-5-hydroxymethylpyrimidine diphosphate_C6H11N3O7P2 | cytosol | - | (PAS_chr1-4_0141) or (PAS_chr3_0842) | -
L-cysteine:[ThiI] sulfurtransferase | L-Cysteine_C3H7NO2S + [Enzyme]-cysteine_C4H6N2O2SR2 => L-Alanine_C3H7NO2 + [Enzyme]-S-sulfanylcysteine_C4H6N2O2S2R2 | mitochondrion | - | PAS_chr3_0037 | -